Organism: Homo sapiens
Source: HGNC, mainclass

Members (4):
VGLL1, VGLL2, VGLL3, VGLL4

Category: Vestigial like family